Candidate Homo sapiens genes, from OCR of the figure and alias matching: PRKCH, PRKCD, PRKCG, PRKCB, PRKCZ, PRKCQ, PRKCI, PRKCA, PRKD3, TCEA1, PRKCE

Paper: Structural Basis of Protein Kinase C Isoform Function. SUSAN F. STEINBERG. Physiol Rev. ;88(4):1341-1378. PMC2899688
